BioModels MODEL9089538076: Ajay_Bhalla_2004_PKM_MKP3_Tuning (part 1 of 4)

Publication: PMID 15548210

Compartments: default_compartment (size 1e-18); geometry (size 1.5e-15); geometry_sbo_1_sbc_ (size 2.5e-21)

Species
- PKC_slash_PKC_minus_Ca [geometry]: initial 3.72078e-17
- PKC_slash_PKC_minus_Ca_minus_memb_star_ [geometry]: initial 1.38956e-17
- PKC_slash_PKC_minus_DAG_minus_memb_star_ [geometry]: initial 9.43511e-21
- PKC_slash_PKC_minus_Ca_minus_DAG [geometry]: initial 8.46311e-23
- PKC_slash_PKC_minus_DAG [geometry]: initial 1.161e-16
- PKC_slash_PKC_minus_cytosolic [geometry]: initial 1
- PKC_slash_PKM_minus_zeta [geometry]: initial 0.0555556
- DAG [geometry]: initial 0
- AA [geometry]: initial 0
- PLA2_slash_PLA2_minus_cytosolic [geometry]: initial 0.4
- PLA2_slash_PLA2_minus_Ca_star_ [geometry]: initial 0
- PLA2_slash_PLA2_minus_Ca_star__slash_kenz_slash_kenz_cplx [geometry]: initial 0
- PLA2_slash_PIP2_minus_PLA2_star_ [geometry]: initial 0
- PLA2_slash_PIP2_minus_PLA2_star__slash_kenz_slash_kenz_cplx [geometry]: initial 0
- PLA2_slash_PIP2_minus_Ca_minus_PLA2_star_ [geometry]: initial 0
- PLA2_slash_PIP2_minus_Ca_minus_PLA2_star__slash_kenz_slash_kenz_cplx [geometry]: initial 0
- PLA2_slash_DAG_minus_Ca_minus_PLA2_star_ [geometry]: initial 0
- PLA2_slash_DAG_minus_Ca_minus_PLA2_star__slash_kenz_slash_kenz_cplx [geometry]: initial 0
- PLA2_slash_PLA2_star__minus_Ca [geometry]: initial 0
- PLA2_slash_PLA2_star__minus_Ca_slash_kenz_slash_kenz_cplx [geometry]: initial 0
- PLA2_slash_PLA2_star_ [geometry]: initial 0
- MAPK_star_ [geometry]: initial 0
- MAPK_star__slash_MAPK_star__slash_MAPK_star__cplx [geometry]: initial 0
- MAPK_star__slash_MAPK_star__minus_feedback_slash_MAPK_star__minus_feedback_cplx [geometry]: initial 0
- MAPK_star__slash_phosph_Sos_slash_phosph_Sos_cplx [geometry]: initial 0
- IP3 [geometry]: initial 0.73
- PLCbeta_slash_PLC [geometry]: initial 0.8
- PLCbeta_slash_PLC_minus_Ca [geometry]: initial 0
- PLCbeta_slash_PLC_minus_Ca_slash_PLC_minus_Ca_slash_PLC_minus_Ca_cplx [geometry]: initial 0
- PLCbeta_slash_PLC_minus_Ca_minus_Gq [geometry]: initial 0
- PLCbeta_slash_PLC_minus_Ca_minus_Gq_slash_PLCb_minus_Ca_minus_Gq_slash_PLCb_minus_Ca_minus_Gq_cplx [geometry]: initial 0
- PLCbeta_slash_PLC_minus_Gq [geometry]: initial 0
- BetaGamma [geometry]: initial 0
- G_star_GTP [geometry]: initial 0
- G_star_GDP [geometry]: initial 0
- Gq_slash_G_minus_GDP [geometry]: initial 1
- Gq_slash_mGluR [geometry]: initial 0.3
- Gq_slash_Rec_minus_Glu [geometry]: initial 0
- Gq_slash_Rec_minus_Gq [geometry]: initial 0
- Gq_slash_Rec_minus_Glu_minus_Gq [geometry]: initial 0
- Gq_slash_Blocked_minus_rec_minus_Gq [geometry]: initial 0
- MAPK_slash_craf_minus_1 [geometry]: initial 0.5
- MAPK_slash_craf_minus_1_star_ [geometry]: initial 0
- MAPK_slash_MAPKK [geometry]: initial 0.5
- MAPK_slash_MAPK [geometry]: initial 3.6
- MAPK_slash_craf_minus_1_star__star_ [geometry]: initial 0
- MAPK_slash_MAPK_minus_tyr [geometry]: initial 0
- MAPK_slash_MAPKK_star_ [geometry]: initial 0
- MAPK_slash_MAPKK_star__slash_MAPKKtyr_slash_MAPKKtyr_cplx [geometry]: initial 0
- MAPK_slash_MAPKK_star__slash_MAPKKthr_slash_MAPKKthr_cplx [geometry]: initial 0
- MAPK_slash_MAPKK_minus_ser [geometry]: initial 0
- MAPK_slash_Raf_star__minus_GTP_minus_Ras [geometry]: initial 0
- MAPK_slash_Raf_star__minus_GTP_minus_Ras_slash_Raf_star__minus_GTP_minus_Ras_dot_1_slash_Raf_star__minus_GTP_minus_Ras_dot_1_cplx [geometry]: initial 0
- MAPK_slash_Raf_star__minus_GTP_minus_Ras_slash_Raf_star__minus_GTP_minus_Ras_dot_2_slash_Raf_star__minus_GTP_minus_Ras_dot_2_cplx [geometry]: initial 0
- PPhosphatase2A [geometry]: initial 1
- PPhosphatase2A_slash_craf_minus_deph_slash_craf_minus_deph_cplx [geometry]: initial 0
- PPhosphatase2A_slash_MAPKK_minus_deph_slash_MAPKK_minus_deph_cplx [geometry]: initial 0
- PPhosphatase2A_slash_MAPKK_minus_deph_minus_ser_slash_MAPKK_minus_deph_minus_ser_cplx [geometry]: initial 0
- PPhosphatase2A_slash_craf_star__star__minus_deph_slash_craf_star__star__minus_deph_cplx [geometry]: initial 0
- CaM_po_Ca_pc_n_minus_CaNAB_slash_dephosph_minus_PP1_minus_I_star__slash_dephosph_minus_PP1_minus_I_star__cplx [geometry]: initial 0
- Ras_slash_GEF_minus_Gprot_minus_bg [geometry]: initial 0
- Ras_slash_GEF_minus_Gprot_minus_bg_slash_GEF_minus_bg_act_minus_ras_slash_GEF_minus_bg_act_minus_ras_cplx [geometry]: initial 0
- Ras_slash_inact_minus_GEF [geometry]: initial 0.1
- Ras_slash_GEF_star_ [geometry]: initial 0
- Ras_slash_GEF_star__slash_GEF_star__minus_act_minus_ras_slash_GEF_star__minus_act_minus_ras_cplx [geometry]: initial 0
- Ras_slash_GTP_minus_Ras [geometry]: initial 0
- Ras_slash_GDP_minus_Ras [geometry]: initial 0.5
- Ras_slash_GAP_star_ [geometry]: initial 0
- Ras_slash_GAP [geometry]: initial 0.01
- Ras_slash_GAP_slash_GAP_minus_inact_minus_ras_slash_GAP_minus_inact_minus_ras_cplx [geometry]: initial 0
- Ras_slash_inact_minus_GEF_star_ [geometry]: initial 0
- Ras_slash_CaM_minus_GEF [geometry]: initial 0
- Ras_slash_CaM_minus_GEF_slash_CaM_minus_GEF_minus_act_minus_ras_slash_CaM_minus_GEF_minus_act_minus_ras_cplx [geometry]: initial 0
- PKA_minus_active [geometry]: initial 0
- PKA_minus_active_slash_PKA_minus_phosph_minus_GEF_slash_PKA_minus_phosph_minus_GEF_cplx [geometry]: initial 0
- PKA_minus_active_slash_PKA_minus_phosph_minus_I1_slash_PKA_minus_phosph_minus_I1_cplx [geometry]: initial 0
- PKA_minus_active_slash_phosph_minus_PDE_slash_phosph_minus_PDE_cplx [geometry]: initial 0
- CaM_minus_Ca4 [geometry]: initial 0
- Shc_star__dot_Sos_dot_Grb2 [geometry]: initial 0
- Shc_star__dot_Sos_dot_Grb2_slash_Sos_dot_Ras_GEF_slash_Sos_dot_Ras_GEF_cplx [geometry]: initial 0
- EGFR_slash_EGFR [geometry]: initial 0.166667
- EGFR_slash_L_dot_EGFR [geometry]: initial 0
- EGFR_slash_L_dot_EGFR_slash_phosph_PLC_g_slash_phosph_PLC_g_cplx [geometry]: initial 0
- EGFR_slash_L_dot_EGFR_slash_phosph_Shc_slash_phosph_Shc_cplx [geometry]: initial 0
- EGFR_slash_SHC [geometry]: initial 0.5
- EGFR_slash_SHC_star_ [geometry]: initial 0
- EGFR_slash_Internal_L_dot_EGFR [geometry]: initial 0
- Sos_slash_Sos_star__dot_Grb2 [geometry]: initial 0
- Sos_slash_Grb2 [geometry]: initial 1
- Sos_slash_Sos_dot_Grb2 [geometry]: initial 0
- Sos_slash_Sos_star_ [geometry]: initial 0
- Sos_slash_Sos [geometry]: initial 0.1
- PLC_g_slash_PLC_g [geometry]: initial 0.82
- PLC_g_slash_PLC_G_star_ [geometry]: initial 0
- PLC_g_slash_Ca_dot_PLC_g [geometry]: initial 0
- PLC_g_slash_Ca_dot_PLC_g_star_ [geometry]: initial 0
- CaMKII_slash_CaMKII [geometry]: initial 70
- CaMKII_slash_CaMKII_minus_CaM [geometry]: initial 0
- CaMKII_slash_CaMKII_minus_thr286_star__minus_CaM [geometry]: initial 0
- CaMKII_slash_CaMKII_star__star__star_ [geometry]: initial 0
- CaMKII_slash_CaMKII_minus_thr286 [geometry]: initial 0
- CaMKII_slash_CaMK_minus_thr306 [geometry]: initial 0
- CaMKII_slash_tot_CaM_CaMKII_slash_CaM_act_305_slash_CaM_act_305_cplx [geometry]: initial 0
- CaMKII_slash_tot_CaM_CaMKII_slash_CaM_act_286_slash_CaM_act_286_cplx [geometry]: initial 0
- CaMKII_slash_tot_autonomous_CaMKII_slash_auton_305_slash_auton_305_cplx [geometry]: initial 0
- CaMKII_slash_tot_autonomous_CaMKII_slash_auton_286_slash_auton_286_cplx [geometry]: initial 0
- PP1_minus_active [geometry]: initial 1.8
- PP1_minus_active_slash_Deph_minus_thr286_slash_Deph_minus_thr286_cplx [geometry]: initial 0
- PP1_minus_active_slash_Deph_minus_thr305_slash_Deph_minus_thr305_cplx [geometry]: initial 0
- PP1_minus_active_slash_Deph_minus_thr306_slash_Deph_minus_thr306_cplx [geometry]: initial 0
- PP1_minus_active_slash_Deph_minus_thr286c_slash_Deph_minus_thr286c_cplx [geometry]: initial 0
- PP1_minus_active_slash_Deph_thr286b_slash_Deph_thr286b_cplx [geometry]: initial 0
- CaM_slash_CaM [geometry]: initial 20
- CaM_slash_neurogranin_minus_CaM [geometry]: initial 0
- CaM_slash_neurogranin_star_ [geometry]: initial 0
- CaM_slash_neurogranin [geometry]: initial 10
- CaM_minus_Ca3 [geometry]: initial 0
- CaM_minus_TR2_minus_Ca2 [geometry]: initial 0
- CaM_po_Ca_pc_n_minus_CaNAB_slash_dephosph_neurogranin_slash_dephosph_neurogranin_cplx [geometry]: initial 0
- CaM_po_Ca_pc_n_minus_CaNAB_slash_dephosph_inhib1_slash_dephosph_inhib1_cplx [geometry]: initial 0
- PP1_slash_I1 [geometry]: initial 1.8
- PP1_slash_I1_star_ [geometry]: initial 0.001
- PP1_slash_PP1_minus_I1_star_ [geometry]: initial 0
- PP1_slash_PP1_minus_I1 [geometry]: initial 0
- PP2A [geometry]: initial 0.12
- PP2A_slash_PP2A_minus_dephosph_minus_I1_slash_PP2A_minus_dephosph_minus_I1_cplx [geometry]: initial 0
- PP2A_slash_PP2A_minus_dephosph_minus_PP1_minus_I_star__slash_PP2A_minus_dephosph_minus_PP1_minus_I_star__cplx [geometry]: initial 0
- CaNAB_minus_Ca4 [geometry]: initial 0
- CaNAB_minus_Ca4_slash_dephosph_inhib1_noCaM_slash_dephosph_inhib1_noCaM_cplx [geometry]: initial 0
- PP2B_slash_CaNAB [geometry]: initial 1
- PP2B_slash_CaNAB_minus_Ca2 [geometry]: initial 0
- PP2B_slash_CaMCa3_minus_CaNAB [geometry]: initial 0
- PP2B_slash_CaMCa2_minus_CANAB [geometry]: initial 0
- PP2B_slash_CaMCa4_minus_CaNAB [geometry]: initial 0
- PKA_slash_R2C2 [geometry]: initial 0.5
- PKA_slash_R2C2_minus_cAMP [geometry]: initial 0
- PKA_slash_R2C2_minus_cAMP2 [geometry]: initial 0
- PKA_slash_R2C2_minus_cAMP3 [geometry]: initial 0
- PKA_slash_R2C2_minus_cAMP4 [geometry]: initial 0
- PKA_slash_R2C_minus_cAMP4 [geometry]: initial 0
- PKA_slash_R2_minus_cAMP4 [geometry]: initial 0
- PKA_slash_PKA_minus_inhibitor [geometry]: initial 0.25
- PKA_slash_inhibited_minus_PKA [geometry]: initial 0
- cAMP [geometry]: initial 0
- AC_slash_AC1_minus_CaM [geometry]: initial 0
- AC_slash_AC1 [geometry]: initial 0.02
- AC_slash_AC2_star_ [geometry]: initial 0
- AC_slash_AC2_minus_Gs [geometry]: initial 0
- AC_slash_AC2 [geometry]: initial 0.015
- AC_slash_AC1_minus_Gs [geometry]: initial 0
- AC_slash_AMP [geometry_sbo_1_sbc_]: initial 325493
- AC_slash_AC2_star__minus_Gs [geometry]: initial 0
- AC_slash_cAMP_minus_PDE [geometry]: initial 0.45
- AC_slash_cAMP_minus_PDE_slash_PDE_slash_PDE_cplx [geometry]: initial 0
- AC_slash_cAMP_minus_PDE_star_ [geometry]: initial 0
- AC_slash_cAMP_minus_PDE_star__slash_PDE_star__slash_PDE_star__cplx [geometry]: initial 0
- AC_slash_PDE1 [geometry]: initial 2
- AC_slash_PDE1_slash_PDE1_slash_PDE1_cplx [geometry]: initial 0
- AC_slash_CaM_dot_PDE1 [geometry]: initial 0
- AC_slash_CaM_dot_PDE1_slash_CaM_dot_PDE1_slash_CaM_dot_PDE1_cplx [geometry]: initial 0
- Gs_minus_alpha [geometry]: initial 0
- Ca [geometry]: initial 0.08
- Ca_input [geometry]: initial 0.08
- MKP3_slash_nuc_MAPK_star_ [geometry]: initial 0
- MKP3_slash_nuc_MAPK_star__slash_act_transcription_slash_act_transcription_cplx [geometry]: initial 0
- MKP3_slash_MKP_minus_3 [geometry]: initial 0.02
- MKP3_slash_MKP_minus_3_slash_MKP3_minus_thr_minus_deph_slash_MKP3_minus_thr_minus_deph_cplx [geometry]: initial 0
- MKP3_slash_MKP_minus_3_slash_MKP3_minus_tyr_minus_deph_slash_MKP3_minus_tyr_minus_deph_cplx [geometry]: initial 0
- MKP3_slash_MKP3_synthesis [geometry]: initial 0.0014
- MKP3_slash_MKP3_synthesis_slash_kenz_slash_kenz_cplx [geometry]: initial 0
- PKC_minus_active_slash_PKC_minus_act_minus_raf_slash_PKC_minus_act_minus_raf_cplx [geometry]: initial 0
- PKC_minus_active_slash_PKC_minus_inact_minus_GAP_slash_PKC_minus_inact_minus_GAP_cplx [geometry]: initial 0
- PKC_minus_active_slash_PKC_minus_act_minus_GEF_slash_PKC_minus_act_minus_GEF_cplx [geometry]: initial 0
- PKC_minus_active_slash_PKC_minus_phosph_minus_neurogranin_slash_PKC_minus_phosph_minus_neurogranin_cplx [geometry]: initial 0
- PKC_minus_active_slash_PKC_minus_phosph_minus_ng_minus_CaM_slash_PKC_minus_phosph_minus_ng_minus_CaM_cplx [geometry]: initial 0
- PKC_minus_active_slash_phosph_minus_AC2_slash_phosph_minus_AC2_cplx [geometry]: initial 0
- PKM_slash_Ca_detector [geometry]: initial 1
- PKM_slash_PKM_synthesis [geometry]: initial 0.00555556
- PKM_slash_PKM_synthesis_slash_kenz_slash_kenz_cplx [geometry]: initial 0
- PKM_slash_Ca_dot_detector_complex [geometry]: initial 0
- PKM_slash_Ca_dot_detector_complex_slash_kenz_slash_kenz_cplx [geometry]: initial 0
- PKM_slash_PKM_activator [geometry]: initial 0.0944444
- PLA2_slash_APC [geometry]: initial 30; fixed. arachodonylphosphatidylcholine is the favoured substrate from Wijkander and Sundler, JBC 202 pp 873-880, 1991. Their assay used 30 uM substrate, which is what the kinetics in this model are based on. For the later model we should locate a more realistic value for APC.
- temp_minus_PIP2 [geometry]: initial 2.5; fixed. This isn\'t explicitly present in the M&L model, but is obviously needed. I assume its conc is fixed at 1uM for now, which is a bit high. PLA2 is stim 7x by PIP2 @ 0.5 uM (Leslie and Channon BBA 1045:261(1990) Leslie and Channon say PIP2 is present at 0.1 - 0.2mol% range in membs, which comes to 50 nM. Ref is Majerus et al Cell 37 pp 701-703 1984 Lets use a lower level of 30 nM, same ref....
- Glu [geometry]: initial 0; fixed. Varying the amount of (steady state) glu between .01 uM and up, the final amount of G*GTP complex does not change much. This means that the system should be reasonably robust wr to the amount of glu in the synaptic cleft. It would be nice to know how fast it is removed.
- PLCbeta_slash_Inositol [geometry]: initial 0; fixed
- PLCbeta_slash_PC [geometry_sbo_1_sbc_]: initial 0; fixed. Phosphatidylcholine is the main (around 55%) metabolic product of DAG, follwed by PE (around 25%). Ref is Welsh and Cabot, JCB35:231-245(1987)
- PIP2 [geometry]: initial 10; fixed
- Gq_slash_mGluRAntag [geometry]: initial 0; fixed. I am implementing this as acting only on the Rec-Gq complex, based on a more complete model PLC_Gq48.g which showed that the binding to the rec alone contributed only a small amount.
- EGFR_slash_EGF [geometry]: initial 0; fixed
- AC_slash_ATP [geometry]: initial 5000; fixed. ATP is present in all cells between 2 and 10 mM. See Lehninger.
- MKP3_slash_nucleotides [geometry]: initial 0.2; fixed
- MKP3_slash_ubiquitination [geometry]: initial 0; fixed
- MKP3_slash_MKP3_AA [geometry]: initial 1; fixed. Amino acids for MKP3 synthesis.
- PKM_slash_AA_pool [geometry]: initial 1; fixed
- PKM_slash_degraded_PKM [geometry]: initial 0; fixed
- CaMKII_slash_tot_CaM_CaMKII [geometry]: initial 0; fixed
- CaMKII_slash_tot_autonomous_CaMKII [geometry]: initial 0; fixed
- CaM_po_Ca_pc_n_minus_CaNAB [geometry]: initial 0; fixed
- PKC_minus_active [geometry]: initial 0.0934; fixed

Reactions
1. PKC_slash_PKC_minus_act_minus_by_minus_Ca: PKC_slash_PKC_minus_cytosolic [geometry] + Ca [geometry] <=> PKC_slash_PKC_minus_Ca [geometry]
   rate = kf * PKC_slash_PKC_minus_cytosolic * Ca - kb * PKC_slash_PKC_minus_Ca
   with kf = 9.00005e-16 litre^2 10^-6 mole^-1 second^-1, kb = 7.5e-16 litre second^-1
   Need est of rate of assoc of Ca and PKC. Assume it is fast The original parameter-searched kf of 439.4 has been scaled by 1/6e8 to account for change of units to n. Kf now 8.16e-7, kb=.6085 Raised kf to 1e-6 to match Ca curve, kb to .5
2. PKC_slash_PKC_minus_act_minus_by_minus_DAG: DAG [geometry] + PKC_slash_PKC_minus_Ca [geometry] <=> PKC_slash_PKC_minus_Ca_minus_DAG [geometry]
   rate = kf * DAG * PKC_slash_PKC_minus_Ca - kb * PKC_slash_PKC_minus_Ca_minus_DAG
   with kf = 1.19997e-17 litre^2 10^-6 mole^-1 second^-1, kb = 1.29522e-14 litre second^-1
   Need est of rate. Assume it is fast Obtained from param search kf raised 10 X : see Shinomura et al PNAS 88 5149-5153 1991. kf changed from 3.865e-7 to 2.0e-7 in line with closer analysis of Shinomura data. 26 June 1996: Corrected DAG data: reduce kf 15x from 2e-7 to 1.333e-8
3. PKC_slash_PKC_minus_Ca_minus_to_minus_memb: PKC_slash_PKC_minus_Ca [geometry] <=> PKC_slash_PKC_minus_Ca_minus_memb_star_ [geometry]
   rate = kf * PKC_slash_PKC_minus_Ca - kb * PKC_slash_PKC_minus_Ca_minus_memb_star_
   with kf = 1.90575e-15 litre second^-1, kb = 5.2539e-15 litre second^-1
4. PKC_slash_PKC_minus_DAG_minus_to_minus_memb: PKC_slash_PKC_minus_Ca_minus_DAG [geometry] <=> PKC_slash_PKC_minus_DAG_minus_memb_star_ [geometry]
   rate = kf * PKC_slash_PKC_minus_Ca_minus_DAG - kb * PKC_slash_PKC_minus_DAG_minus_memb_star_
   with kf = 1.5e-15 litre second^-1, kb = 1.5e-16 litre second^-1
   Raise kb from .087 to 0.1 to match data from Shinomura et al. Lower kf from 1.155 to 1.0 to match data from Shinomura et al.
5. PKC_slash_PKC_minus_n_minus_DAG: PKC_slash_PKC_minus_cytosolic [geometry] + DAG [geometry] <=> PKC_slash_PKC_minus_DAG [geometry]
   rate = kf * PKC_slash_PKC_minus_cytosolic * DAG - kb * PKC_slash_PKC_minus_DAG
   with kf = 9.00004e-19 litre^2 10^-6 mole^-1 second^-1, kb = 1.5e-16 litre second^-1
   kf raised 10 X based on Shinomura et al PNAS 88 5149-5153 1991 closer analysis of Shinomura et al: kf now 1e-8 (was 1.66e-8). Further tweak. To get sufficient AA synergy, increase kf to 1.5e-8 26 June 1996: Corrected DAG levels: reduce kf by 15x from 1.5e-8 to 1e-9
6. PLA2_slash_PLA2_minus_Ca_minus_act: PLA2_slash_PLA2_minus_cytosolic [geometry] + Ca [geometry] <=> PLA2_slash_PLA2_minus_Ca_star_ [geometry]
   rate = kf * PLA2_slash_PLA2_minus_cytosolic * Ca - kb * PLA2_slash_PLA2_minus_Ca_star_
   with kf = 1.49999e-15 litre^2 10^-6 mole^-1 second^-1, kb = 1.5e-16 litre second^-1
   Leslie and Channon BBA 1045 (1990) 261-270 fig6 pp267.
7. PLA2_slash_PIP2_minus_PLA2_minus_act: temp_minus_PIP2 [geometry] + PLA2_slash_PLA2_minus_cytosolic [geometry] <=> PLA2_slash_PIP2_minus_PLA2_star_ [geometry]
   rate = kf * temp_minus_PIP2 * PLA2_slash_PLA2_minus_cytosolic - kb * PLA2_slash_PIP2_minus_PLA2_star_
   with kf = 1.79996e-18 litre^2 10^-6 mole^-1 second^-1, kb = 7.5e-16 litre second^-1
8. PLA2_slash_PIP2_minus_Ca_minus_PLA2_minus_act: temp_minus_PIP2 [geometry] + PLA2_slash_PLA2_minus_Ca_star_ [geometry] <=> PLA2_slash_PIP2_minus_Ca_minus_PLA2_star_ [geometry]
   rate = kf * temp_minus_PIP2 * PLA2_slash_PLA2_minus_Ca_star_ - kb * PLA2_slash_PIP2_minus_Ca_minus_PLA2_star_
   with kf = 1.79996e-17 litre^2 10^-6 mole^-1 second^-1, kb = 1.5e-16 litre second^-1
9. PLA2_slash_DAG_minus_Ca_minus_PLA2_minus_act: DAG [geometry] + PLA2_slash_PLA2_minus_Ca_star_ [geometry] <=> PLA2_slash_DAG_minus_Ca_minus_PLA2_star_ [geometry]
   rate = kf * DAG * PLA2_slash_PLA2_minus_Ca_star_ - kb * PLA2_slash_DAG_minus_Ca_minus_PLA2_star_
   with kf = 4.49996e-18 litre^2 10^-6 mole^-1 second^-1, kb = 6e-15 litre second^-1
   27 June 1996 Scaled kf down by 0.015 from 3.33e-7 to 5e-9 to fit with revised DAG estimates and use of mole-fraction to calculate eff on PLA2.
10. PLA2_slash_Degrade_minus_AA: AA [geometry] <=> PLA2_slash_APC [geometry]
   rate = kf * AA - kb * PLA2_slash_APC
   with kf = 6e-16 litre second^-1, kb = 0 litre second^-1
   I need to check if the AA degradation pathway really leads back to APC. Anyway, it is a convenient buffered pool to dump it back into. For the purposes of the full model we use a rate of degradation of 0.2/sec Raised decay to 0.4 : see PLA35.g notes for Feb17
11. PLA2_slash_PLA2_star__minus_Ca_minus_act: PLA2_slash_PLA2_star_ [geometry] + Ca [geometry] <=> PLA2_slash_PLA2_star__minus_Ca [geometry]
   rate = kf * PLA2_slash_PLA2_star_ * Ca - kb * PLA2_slash_PLA2_star__minus_Ca
   with kf = 9.00004e-15 litre^2 10^-6 mole^-1 second^-1, kb = 1.5e-16 litre second^-1
   To start off, same kinetics as the PLA2-Ca-act direct pathway. Oops ! Missed out the Ca input to this pathway first time round. Let\'s raise the forward rate about 3x to 5e-6. This will let us reduce the rather high rates we have used for the kenz on PLA2*-Ca. In fact, it may be that the rates are not that different, just that this pathway for getting the PLA2 to the memb is more efficien....
12. PLA2_slash_dephosphorylate_minus_PLA2_star_: PLA2_slash_PLA2_star_ [geometry] <=> PLA2_slash_PLA2_minus_cytosolic [geometry]
   rate = kf * PLA2_slash_PLA2_star_ - kb * PLA2_slash_PLA2_minus_cytosolic
   with kf = 2.55e-16 litre second^-1, kb = 0 litre second^-1
13. PLCbeta_slash_Act_minus_PLC_minus_Ca: Ca [geometry] + PLCbeta_slash_PLC [geometry] <=> PLCbeta_slash_PLC_minus_Ca [geometry]
   rate = kf * Ca * PLCbeta_slash_PLC - kb * PLCbeta_slash_PLC_minus_Ca
   with kf = 4.49995e-15 litre^2 10^-6 mole^-1 second^-1, kb = 1.5e-15 litre second^-1
   Affinity for Ca = 1uM without AlF, 0.1 with: from Smrcka et al science 251 pp 804-807 1991 so [Ca].kf = kb so kb/kf = 1 * 6e5 = 1/1.66e-6 11 June 1996: Raised affinity to 5e-6 to maintain balance. See notes.
14. PLCbeta_slash_Degrade_minus_IP3: IP3 [geometry] <=> PLCbeta_slash_Inositol [geometry]
   rate = kf * IP3 - kb * PLCbeta_slash_Inositol
   with kf = 3.75e-15 litre second^-1, kb = 0 litre second^-1
   The enzyme is IP3 5-phosphomonesterase. about 45K. Actual products are Ins(1,4)P2, and cIns(1:2,4,5)P3. review in Majerus et al Science 234 1519-1526, 1986. Meyer and Stryer 1988 PNAS 85:5051-5055 est decay of IP3 at 1-3/sec
15. PLCbeta_slash_Degrade_minus_DAG: DAG [geometry] <=> PLCbeta_slash_PC [geometry_sbo_1_sbc_]
   rate = kf * DAG - kb * PLCbeta_slash_PC
   with kf = 2.25e-16 litre second^-1, kb = 0 litre second^-1
   These rates are the same as for degrading IP3, but I am sure that they could be improved. Lets double kf to 0.2, since the amount of DAG in the cell should be <= 1uM. Need to double it again, for the same reason. kf now 0.5 27 June 1996 kf is now 0.02 to get 50 sec time course 30 Aug 1997: Raised kf to 0.11 to accomodate PLC_gamma 27 Mar 1998: kf now 0.15 for PLC_gamma
16. PLCbeta_slash_Act_minus_PLC_minus_by_minus_Gq: G_star_GTP [geometry] + PLCbeta_slash_PLC_minus_Ca [geometry] <=> PLCbeta_slash_PLC_minus_Ca_minus_Gq [geometry]
   rate = kf * G_star_GTP * PLCbeta_slash_PLC_minus_Ca - kb * PLCbeta_slash_PLC_minus_Ca_minus_Gq
   with kf = 3.78e-14 litre^2 10^-6 mole^-1 second^-1, kb = 1.5e-15 litre second^-1
   Affinity for Gq is > 20 nM (Smrcka et al Science251 804-807 1991) so [Gq].kf = kb so 40nM * 6e5 = kb/kf = 24e3 so kf = 4.2e-5, kb =1
17. PLCbeta_slash_Inact_minus_PLC_minus_Gq: PLCbeta_slash_PLC_minus_Ca_minus_Gq [geometry] <=> G_star_GDP [geometry] + PLCbeta_slash_PLC_minus_Ca [geometry]
   rate = kf * PLCbeta_slash_PLC_minus_Ca_minus_Gq - kb * G_star_GDP * PLCbeta_slash_PLC_minus_Ca
   with kf = 1.995e-17 litre second^-1, kb = 0 litre^2 10^-6 mole^-1 second^-1
   This process is assumed to be directly caused by the inactivation of the G*GTP to G*GDP. Hence, kf = .013 /sec = 0.8/min, same as the rate for Inact-G. kb = 0 since this is irreversible. We may be interested in studying the role of PLC as a GAP. If so, the kf would be faster here than in Inact-G
18. PLCbeta_slash_PLC_minus_bind_minus_Gq: PLCbeta_slash_PLC [geometry] + G_star_GTP [geometry] <=> PLCbeta_slash_PLC_minus_Gq [geometry]
   rate = kf * PLCbeta_slash_PLC * G_star_GTP - kb * PLCbeta_slash_PLC_minus_Gq
   with kf = 3.78e-15 litre^2 10^-6 mole^-1 second^-1, kb = 1.5e-15 litre second^-1
   this binding does not produce active PLC. This step was needed to implement the described (Smrcka et al) increase in affinity for Ca by PLC once Gq was bound. The kinetics are the same as the binding step for Ca-PLC to Gq. June 1996: Changed the kf to 4.2e-5 to 4.2e-6 to preserve balance around the reactions.
19. PLCbeta_slash_PLC_minus_Gq_minus_bind_minus_Ca: Ca [geometry] + PLCbeta_slash_PLC_minus_Gq [geometry] <=> PLCbeta_slash_PLC_minus_Ca_minus_Gq [geometry]
   rate = kf * Ca * PLCbeta_slash_PLC_minus_Gq - kb * PLCbeta_slash_PLC_minus_Ca_minus_Gq
   with kf = 4.49996e-14 litre^2 10^-6 mole^-1 second^-1, kb = 1.5e-15 litre second^-1
   this step has a high affinity for Ca, from Smrcka et al. 0.1uM so kf /kb = 1/6e4 = 1.666e-5:1. See the Act-PLC-by-Gq reac. 11 Jun 1996: Raised kf to 5e-5 based on match to conc-eff curves from Smrcka et al.
20. Gq_slash_RecLigandBinding: Gq_slash_mGluR [geometry] + Glu [geometry] <=> Gq_slash_Rec_minus_Glu [geometry]
   rate = kf * Gq_slash_mGluR * Glu - kb * Gq_slash_Rec_minus_Glu
   with kf = 2.52005e-14 litre^2 10^-6 mole^-1 second^-1, kb = 1.5e-14 litre second^-1
   kf = kf from text = 1e7 / M / sec = 10 /uM/sec = 10 / 6e5 / # / sec = 1.67e-5 kb = kr from text = 60 / sec Note that we continue to use uM here since [phenylephrine] is also in uM. From Martin et al FEBS Lett 316:2 191-196 1993 we have Kd = 600 nM Assuming kb = 10/sec, we get kf = 10/(0.6 uM * 6e5) = 2.8e-5 1/sec/#
21. Gq_slash_Basal_minus_Act_minus_G: Gq_slash_G_minus_GDP [geometry] <=> G_star_GTP [geometry] + BetaGamma [geometry]
   rate = kf * Gq_slash_G_minus_GDP - kb * G_star_GTP * BetaGamma
   with kf = 1.5e-19 litre second^-1, kb = 0 litre^2 10^-6 mole^-1 second^-1
   kf = kg1 = 0.01/sec, kb = 0. This is the basal exchange of GTP for GDP.
22. Gq_slash_Trimerize_minus_G: G_star_GDP [geometry] + BetaGamma [geometry] <=> Gq_slash_G_minus_GDP [geometry]
   rate = kf * G_star_GDP * BetaGamma - kb * Gq_slash_G_minus_GDP
   with kf = 9.00004e-15 litre^2 10^-6 mole^-1 second^-1, kb = 0 litre second^-1
   kf == kg3 = 1e-5 /cell/sec. As usual, there is no back-reaction kb = 0
23. Gq_slash_Inact_minus_G: G_star_GTP [geometry] <=> G_star_GDP [geometry]
   rate = kf * G_star_GTP - kb * G_star_GDP
   with kf = 1.995e-17 litre second^-1, kb = 0 litre second^-1
   From Berstein et al JBC 267:12 8081-8088 1992, kcat for GTPase activity of Gq is only 0.8/min
24. Gq_slash_Rec_minus_Glu_minus_bind_minus_Gq: Gq_slash_G_minus_GDP [geometry] + Gq_slash_Rec_minus_Glu [geometry] <=> Gq_slash_Rec_minus_Glu_minus_Gq [geometry]
   rate = kf * Gq_slash_G_minus_GDP * Gq_slash_Rec_minus_Glu - kb * Gq_slash_Rec_minus_Glu_minus_Gq
   with kf = 9.00004e-18 litre^2 10^-6 mole^-1 second^-1, kb = 1.5e-19 litre second^-1
   This is the k1-k2 equivalent for enzyme complex formation in the binding of Rec-Glu to Gq. See Fay et al Biochem 30 5066-5075 1991. kf = 5e-5 which is nearly the same as calculated by Fay et al. (4.67e-5) kb = .04 June 1996: Closer reading of Fay et al suggests that kb <= 0.0001, so kf = 1e-8 by detailed balance. This reaction appears to be neglible.
25. Gq_slash_Glu_minus_bind_minus_Rec_minus_Gq: Glu [geometry] + Gq_slash_Rec_minus_Gq [geometry] <=> Gq_slash_Rec_minus_Glu_minus_Gq [geometry]
   rate = kf * Glu * Gq_slash_Rec_minus_Gq - kb * Gq_slash_Rec_minus_Glu_minus_Gq
   with kf = 2.52005e-14 litre^2 10^-6 mole^-1 second^-1, kb = 1.5e-16 litre second^-1
   From Fay et al kb3 = kb = 1.06e-3 which is rather slow. k+1 = kf = 2.8e7 /M/sec= 4.67e-5/sec use 5e-5. However, the Kd from Martin et al may be more appropriate, as this is Glu not the system from Fay. kf = 2.8e-5, kb = 10 Let us compromise. since we have the Fay model, keep kf = k+1 = 2.8e-5. But kb (k-3) is .01 * k-1 from Fay. Scaling by .01, kb = .01 * 10 = 0.1
26. Gq_slash_Activate_minus_Gq: Gq_slash_Rec_minus_Glu_minus_Gq [geometry] <=> G_star_GTP [geometry] + BetaGamma [geometry] + Gq_slash_Rec_minus_Glu [geometry]
   rate = kf * Gq_slash_Rec_minus_Glu_minus_Gq - kb * G_star_GTP * BetaGamma * Gq_slash_Rec_minus_Glu
   with kf = 1.5e-17 litre second^-1, kb = 0 litre^3 10^-6 mole^-2 second^-1
   This is the kcat==k3 stage of the Rec-Glu ezymatic activation of Gq. From Berstein et al actiation is at .35 - 0.7/min From Fay et al Biochem 30 5066-5075 1991 kf = .01/sec From Nakamura et al J physiol Lond 474:1 35-41 1994 see time courses. Also (Berstein) 15-40% of gprot is in GTP-bound form on stim.
27. Gq_slash_Rec_minus_bind_minus_Gq: Gq_slash_G_minus_GDP [geometry] + Gq_slash_mGluR [geometry] <=> Gq_slash_Rec_minus_Gq [geometry]
   rate = kf * Gq_slash_G_minus_GDP * Gq_slash_mGluR - kb * Gq_slash_Rec_minus_Gq
   with kf = 9.00005e-16 litre^2 10^-6 mole^-1 second^-1, kb = 1.5e-15 litre second^-1
   Lets try out the same kinetics as the Rec-Glu-bind-Gq This is much too forward. We know that the steady-state amount of Rec-Gq should be 40% of the total amount of receptor. This is for a different receptor, still we can try to match the value. kf = 1e-6 and kb = 1 give 0.333:0.8 which is pretty close.
28. Gq_slash_Antag_minus_bind_minus_Rec_minus_Gq: Gq_slash_Rec_minus_Gq [geometry] + Gq_slash_mGluRAntag [geometry] <=> Gq_slash_Blocked_minus_rec_minus_Gq [geometry]
   rate = kf * Gq_slash_Rec_minus_Gq * Gq_slash_mGluRAntag - kb * Gq_slash_Blocked_minus_rec_minus_Gq
   with kf = 9.00005e-14 litre^2 10^-6 mole^-1 second^-1, kb = 1.5e-17 litre second^-1
   The rate consts give a total binding affinity of only